LGI1: pathway-derived functional interactions
Reactome functional interaction network. Organism: Homo sapiens.

- LGI1 is functionally linked, without direction, to [same complex, shared input] ADAM11, ADAM22, ADAM23, CACNG2, CACNG3, CACNG4, CACNG8, DLG4.